Relations of Homo sapiens COL4A1 in Comparative Toxicogenomics Database, through Pathway Commons
Gene-to-gene relations here were derived automatically, often by joining two papers through a shared chemical. They need not mean that one gene acts on the other.

COL4A1 has its expression controlled by ABCB4; MIR30E [PMID 31697999]; MMP14 [PMID 18055817]; NOG [PMID 27188386]; TGFB1 [PMID 8135774, 30165855]; TIMP2 [PMID 18055817]; TNF.
COL4A1 has its state changed by AQP7 [PMID 11972053, 32406909]; AQP9 [PMID 11972053, 19341753, 32406909]; AS3MT [PMID 28537708, 32406909]; CTSL [PMID 23968587, 32406909]; GSTO1 [PMID 16930657, 32406909]; PNP [PMID 12928150, 19248796, 32406909]; SLCO1B1 [PMID 16479312, 32406909].
COL4A1 is affected by (+)-schisandrin B [PMID 31697999]; (-)-epigallocatechin 3-gallate [PMID 16084531]; 1-naphthyl isothiocyanate [PMID 27344345]; 17beta-estradiol [PMID 30165855]; 2,4-dibromophenyl 2,4,6-tribromophenyl ether [PMID 31675489]; 2-methylcholine [PMID 21179406]; 4,4'-sulfonyldiphenol [PMID 31601247]; 8'-apo-beta,psi-caroten-8'-al [PMID 17034753]; AM-251 [PMID 27936102]; Arsenic [PMID 25304211]; Bisphenol B [PMID 34186270]; Copper [PMID 24690739, 30911355]; Dasatinib [PMID 20579391]; N-acetyl-L-cysteine [PMID 16084531]; S-(1,2-dichlorovinyl)-L-cysteine [PMID 35811015]; Vitamin E [PMID 19244175]; Y-27632 [PMID 30682444]; acetaldehyde [PMID 8135774]; acrylamide [PMID 32763439]; adefovir pivoxil [PMID 25596134]; aflatoxin B1 [PMID 27153756, 30157460]; all-trans-retinoic acid [PMID 23724009]; antimycin A [PMID 33512557]; arsenite(3-) [PMID 32406909]; benzo[a]pyrene [PMID 27901495].
COL4A1 is affected by beta-carotene [PMID 17034753]; bisphenol A [PMID 31601247, 37567409]; cadmium atom [PMID 29741670, 34416349, 35301059]; cadmium dichloride [PMID 25596134]; cannabidiol [PMID 31250491]; cannabinoid [PMID 31250491]; carbamazepine [PMID 25979313]; chelator [PMID 30911355]; chloroacetaldehyde [PMID 25596134]; cidofovir anhydrous [PMID 25596134]; cisplatin [PMID 25596134, 27392435]; cobalt dichloride [PMID 19320972]; copper(II) oxide [PMID 22077320]; curcumin [PMID 21594647]; cyclosporin A [PMID 20106945, 25596134, 27989131]; deoxynivalenol [PMID 31863870, 35307453]; dexamethasone [PMID 22733784, 25047013, 35143883]; dimethylarsinous acid [PMID 23487506]; dioxygen [PMID 25596134]; disulfiram [PMID 24690739]; dorsomorphin [PMID 27188386]; folic acid [PMID 29380373]; fulvestrant [PMID 31601247]; hydroquinone [PMID 18055817]; ivermectin [PMID 32959892].
COL4A1 is affected by methylmercury chloride [PMID 34089799]; nickel atom [PMID 24768652, 25583101]; nickel sulfate [PMID 22714537]; paclitaxel [PMID 19682730]; paracetamol [PMID 11264010, 19420014, 26690555, 29067470]; paraquat [PMID 21463325, 27375216, 29273418, 34681664]; phenylmercury acetate [PMID 26272509, 27188386]; potassium chromate [PMID 22714537]; progesterone [PMID 18070364, 20864642]; sodium arsenite [PMID 18812580, 22714537, 29361514]; sorafenib [PMID 21360571]; sunitinib [PMID 31533062]; tebufenpyrad [PMID 33512557]; temozolomide [PMID 31758290]; tert-butyl hydroperoxide [PMID 15336504]; triclosan [PMID 34681664]; tunicamycin [PMID 22378314]; valproic acid [PMID 25979313, 29154799, 29427782].
COL4A1 is in a complex with G3BP1.